Organism: Aspergillus oryzae (strain ATCC 42149 / RIB 40) (Yellow koji mold)

Member: Probable beta-glucosidase A, gene bglA, UniProt Q2UUD6, EC 3.2.1.21
  Hydrolysis of terminal, non-reducing beta-D-glucosyl residues with release of beta-D-glucose.
  Location: Secreted
Member: Probable beta-glucosidase C, gene bglC, UniProt Q2UFP8, EC 3.2.1.21
  Hydrolysis of terminal, non-reducing beta-D-glucosyl residues with release of beta-D-glucose.
  Location: Secreted
  Function: Beta-glucosidases are one of a number of cellulolytic enzymes involved in the degradation of cellulosic biomass. Catalyzes the last step releasing glucose from the inhibitory cellobiose (By similarity).
Member: Probable beta-glucosidase D, gene bglD, UniProt Q2UNR0, EC 3.2.1.21
  Hydrolysis of terminal, non-reducing beta-D-glucosyl residues with release of beta-D-glucose.
  Location: Secreted
Member: Probable beta-glucosidase E, gene bglE, UniProt Q2UTX5, EC 3.2.1.21
  Hydrolysis of terminal, non-reducing beta-D-glucosyl residues with release of beta-D-glucose.
  Location: Cell membrane; Single-pass type II membrane protein
Member: Probable beta-glucosidase F, gene bglF, UniProt Q2UN12, EC 3.2.1.21
  Hydrolysis of terminal, non-reducing beta-D-glucosyl residues with release of beta-D-glucose.
  Location: Secreted
  Function: Beta-glucosidases are one of a number of cellulolytic enzymes involved in the degradation of cellulosic biomass. Catalyzes the last step releasing glucose from the inhibitory cellobiose (By similarity).
Member: Probable beta-glucosidase G, gene bglG, UniProt Q2U325, EC 3.2.1.21
  Hydrolysis of terminal, non-reducing beta-D-glucosyl residues with release of beta-D-glucose.
  Location: Secreted
  Function: Beta-glucosidases are one of a number of cellulolytic enzymes involved in the degradation of cellulosic biomass. Catalyzes the last step releasing glucose from the inhibitory cellobiose (By similarity).
Member: Probable beta-glucosidase H, gene bglH, UniProt Q2U9M7, EC 3.2.1.21
  Hydrolysis of terminal, non-reducing beta-D-glucosyl residues with release of beta-D-glucose.
  Location: Secreted
Member: Probable beta-glucosidase I, gene bglI, UniProt Q2U8Y5, EC 3.2.1.21
  Hydrolysis of terminal, non-reducing beta-D-glucosyl residues with release of beta-D-glucose.
  Location: Secreted
  Function: Beta-glucosidases are one of a number of cellulolytic enzymes involved in the degradation of cellulosic biomass. Catalyzes the last step releasing glucose from the inhibitory cellobiose (By similarity).
Member: Probable beta-glucosidase M, gene bglM, UniProt Q2UDK7, EC 3.2.1.21
  Hydrolysis of terminal, non-reducing beta-D-glucosyl residues with release of beta-D-glucose.
  Location: Secreted
  Function: Beta-glucosidases are one of a number of cellulolytic enzymes involved in the degradation of cellulosic biomass. Catalyzes the last step releasing glucose from the inhibitory cellobiose (By similarity).
Member: Probable beta-glucosidase btgE, gene btgE, UniProt Q2US39, EC 3.2.1.21
  Hydrolysis of terminal, non-reducing beta-D-glucosyl residues with release of beta-D-glucose.
  Location: Secreted, cell wall

Pathway: cellulose degradation (glycan metabolism) in Aspergillus oryzae (strain ATCC 42149 / RIB 40) (Yellow koji mold).
